MNXR164592: 3beta-hydroxysteroid-4beta-carboxylate 3-dehydrogenase (decarboxylating)

Reaction: NAD(P) + 3beta-hydroxy-4alpha-methyl-5alpha-cholest-7-ene-4beta-carboxylic acid = CO2 + NAD(P)H + 4alpha-methyl-5alpha-cholest-7-en-3-one
Not balanced or not checked.
Compounds:
- NAD(P) (MNXM137; metacycM:NAD-P-OR-NOP), C21H25N7O14P2*, charge -1, SMILES [*]O[C@@H]1[C@H](O)[C@@H](COP(=O)([O-])OP(=O)([O-])OC[C@H]2O[C@@H]([N+]3=CC=CC(C(N)=O)=C3)[C@H](O)[C@@H]2O)O[C@H]1N1C=NC2=C(N)N=CN=C21
- 3beta-hydroxy-4alpha-methyl-5alpha-cholest-7-ene-4beta-carboxylic acid (MNXM36966; chebi:20244), C29H48O3, charge 0, SMILES CC(C)CCC[C@@H](C)[C@H]1CC[C@H]2C3=CC[C@@H]4[C@](C)(CC[C@H](O)[C@]4(C)C(=O)O)[C@H]3CC[C@]12C
- CO2 (MNXM13; chebi:16526), CO2, charge 0, SMILES O=C=O
- NAD(P)H (MNXM162231; metacycM:NADH-P-OR-NOP), C21H26N7O14P2*, charge -2, SMILES [*]O[C@@H]1[C@H](O)[C@@H](COP(=O)([O-])OP(=O)([O-])OC[C@H]2O[C@@H](N3C=CCC(C(N)=O)=C3)[C@H](O)[C@@H]2O)O[C@H]1N1C=NC2=C1N=CN=C2N
- 4alpha-methyl-5alpha-cholest-7-en-3-one (MNXM728676; chebi:16495), C28H46O, charge 0, SMILES CC(C)CCC[C@@H](C)[C@H]1CC[C@H]2C3=CC[C@H]4[C@H](C)C(=O)CC[C@]4(C)[C@H]3CC[C@]12C
EC numbers: 1.1.1.417 (3beta-hydroxysteroid-4beta-carboxylate 3-dehydrogenase (decarboxylating))

The same reaction in each source database:
- MetaCyc RXN-20100: 3beta-hydroxy-4alpha-methyl-5alpha-cholest-7-ene-4beta-carboxylate + NAD(P)+ => 4alpha-methyl-5alpha-cholest-7-en-3-one + CO2 + NAD(P)H
